One subsystem of OptFlux repository model iLC915, a genome-scale metabolic model of Komagataella phaffii GS115: 19 reactions and 8 genes.

1. 2-Isopropylmalate hydro-lyase
   (2S)-2-Isopropylmalate_C7H12O5 ⇌ H2O_H2O + 2-Isopropylmaleate_C7H10O4  (cytoplasm)
   Genes: PAS_chr2-1_0368

2. 3-Isopropylmalate hydro-lyase
   H2O_H2O + 2-Isopropylmaleate_C7H10O4 ⇌ (2R,3S)-3-Isopropylmalate_C7H12O5  (cytoplasm)
   Genes: PAS_chr2-1_0368

3. 3-Isopropylmalate:NAD+ oxidoreductase
   NAD+_C21H28N7O14P2 + (2R,3S)-3-Isopropylmalate_C7H12O5 ⇌ NADH_C21H29N7O14P2 + (2S)-2-Isopropyl-3-oxosuccinate_C7H10O5 + H+_H  (cytoplasm)
   Genes: PAS_chr3_0039

4. (2S)-2-Isopropyl-3-oxosuccinate
   (2S)-2-Isopropyl-3-oxosuccinate_C7H10O5 → CO2_CO2 + 4-Methyl-2-oxopentanoate_C6H10O3  (cytoplasm)

5. L-Leucine:2-oxoglutarate aminotransferase
   L-Glutamate_C5H9NO4 + 4-Methyl-2-oxopentanoate_C6H10O3 ⇌ 2-Oxoglutarate_C5H6O5 + L-Leucine_C6H13NO2  (cytoplasm)
   Genes: PAS_chr4_0248

6. L-Valine:2-oxoglutarate aminotransferase
   L-Glutamate_C5H9NO4 + 3-Methyl-2-oxobutanoic acid_C5H8O3 ⇌ 2-Oxoglutarate_C5H6O5 + L-Valine_C5H11NO2  (cytoplasm)
   Genes: PAS_chr4_0248

7. L-Valine:pyruvate aminotransferase
   L-Valine_C5H11NO2 + Pyruvate_C3H4O3 ⇌ L-Alanine_C3H7NO2 + 3-Methyl-2-oxobutanoic acid_C5H8O3  (cytoplasm)
   Genes: PAS_chr1-4_0579

8. 3-isopropylmalate/(R)-2-methylmalate dehydratase
   H2O_H2O + 2-Methylmaleate_C5H6O4 → D-erythro-3-Methylmalate_C5H8O5  (cytoplasm)

9. (2R,3S)-3-methylmalate:NAD+ oxidoreductase
   NAD+_C21H28N7O14P2 + D-erythro-3-Methylmalate_C5H8O5 → NADH_C21H29N7O14P2 + CO2_CO2 + 2-Oxobutanoate_C4H6O3 + H+_H  (cytoplasm)
   Genes: PAS_chr3_0039

10. D-citramalate synthase
   Acetyl-CoA_C23H38N7O17P3S + H2O_H2O + Pyruvate_C3H4O3 → (R)-2-Methylmalate_C5H8O5 + CoA_C21H36N7O16P3S  (cytoplasm)

11. (R)-2-Methylmalate hydro-lyase
   (R)-2-Methylmalate_C5H8O5 → H2O_H2O + 2-Methylmaleate_C5H6O4  (cytoplasm)

12. (S)-2-Aceto-2-hydroxybutanoate pyruvate-lyase (carboxylating)
   2-Oxobutanoate_C4H6O3 + 2-(alpha-Hydroxyethyl)thiamine diphosphate_C14H23N4O8P2S → (S)-2-Aceto-2-hydroxybutanoate_C6H10O4 + Thiamin diphosphate_C12H19N4O7P2S  (mitochondria)
   Genes: PAS_chr2-1_0864 or PAS_chr4_0228

13. (R)-2,3-Dihydroxy-3-methylpentanoate:NADP+ oxidoreductase
   (S)-2-Aceto-2-hydroxybutanoate_C6H10O4 → (R)-3-Hydroxy-3-methyl-2-oxopentanoate_C6H10O4  (mitochondria)
   Genes: PAS_chr1-1_0432

14. (R)-2,3-Dihydroxy-3-methylpentanoate:NADP+ oxidoreductase
   (R)-3-Hydroxy-3-methyl-2-oxopentanoate_C6H10O4 + NADPH_C21H30N7O17P3 + H+_H → NADP+_C21H29N7O17P3 + (R)-2,3-Dihydroxy-3-methylpentanoate_C6H12O4  (mitochondria)
   Genes: PAS_chr1-1_0432

15. 2,3-Dihydroxy-3-methylbutanoate hydro-lyase
   (R)-2,3-Dihydroxy-3-methylpentanoate_C6H12O4 ⇌ (S)-3-Methyl-2-oxopentanoic acid_C6H10O3 + H2O_H2O  (mitochondria)
   Genes: PAS_chr1-4_0458

16. 2-Acetolactate pyruvate-lyase (carboxylating)
   Pyruvate_C3H4O3 + 2-(alpha-Hydroxyethyl)thiamine diphosphate_C14H23N4O8P2S → 2-Acetolactate_C5H8O4 + Thiamin diphosphate_C12H19N4O7P2S  (mitochondria)
   Genes: PAS_chr2-1_0864 or PAS_chr4_0228

17. 2-Acetolactate methylmutase
   2-Acetolactate_C5H8O4 → 3-Hydroxy-3-methyl-2-oxobutanoic acid_C5H8O4  (mitochondria)
   Genes: PAS_chr1-1_0432

18. (R)-2,3-Dihydroxy-3-methylbutanoate:NADP+ oxidoreductase
   3-Hydroxy-3-methyl-2-oxobutanoic acid_C5H8O4 + NADPH_C21H30N7O17P3 + H+_H → (R)-2,3-Dihydroxy-3-methylbutanoate_C5H10O4 + NADP+_C21H29N7O17P3  (mitochondria)
   Genes: PAS_chr1-1_0432

19. (R)-2,3-Dihydroxy-3-methylbutanoate hydro-lyase
   (R)-2,3-Dihydroxy-3-methylbutanoate_C5H10O4 → 3-Methyl-2-oxobutanoic acid_C5H8O3 + H2O_H2O  (mitochondria)
   Genes: PAS_chr1-4_0458

Genes: PAS_chr2-1_0368, PAS_chr3_0039, PAS_chr1-1_0432, PAS_chr1-4_0458, PAS_chr4_0248, PAS_chr1-4_0579, PAS_chr2-1_0864, PAS_chr4_0228

Subsystem: Valine, leucine and isoleucine biosynthesis